MNXR158880: HMR 9593

Reaction: L-histidine [side 1] + 2 Na(+) [side 1] + chloride [side 1] = L-histidine [side 2] + 2 Na(+) [side 2] + chloride [side 2]
Mass and charge balanced. Transport between compartments.

The same reaction in each source database:
- BiGG HMR_9593 (HMR 9593): Chloride [cytosol] + L-Histidine [cytosol] + 2 Sodium [cytosol] = Chloride [extracellular] + L-Histidine [extracellular] + 2 Sodium [extracellular]
- Rhea 71343: L-histidine(out) + chloride(out) + 2 Na(+)(out) = L-histidine(in) + chloride(in) + 2 Na(+)(in)
- VMH HMR_9593: 2 Sodium [extracellular] + Chloride [extracellular] + L-histidine [extracellular] => 2 Sodium [cytosol] + Chloride [cytosol] + L-histidine [cytosol]
